Organism: Mus musculus

Ligands in cell-cell communication lists:
CXCL8: listed by Ding 2016
Fgf1 (Fibroblast growth factor 1): listed by Ding 2016
Fgf2 (Fibroblast growth factor 2): listed by Ding 2016
Ppbp: listed by Ding 2016

Receptor: Csnk2a1
Protein name: Casein kinase II subunit alpha